Relations of Homo sapiens LINC00278 in Comparative Toxicogenomics Database, through Pathway Commons

LINC00278 is affected by Lactic Acid [PMID 30851411].